Ligand: lutikizumab
Type: antibody

Targets:
- IL-1α (antibody, binding, selective; pKd 11.1; human; PMID 25764208)
- IL-1α (antibody, binding, selective; pEC50 11.2; human; PMID 25764208)
- IL-1α (antibody, binding; pKd 9.4; monkey; PMID 25764208)
- IL-1β (antibody, binding, selective; pKd 10.7; human; PMID 25764208)
- IL-1β (antibody, binding, selective; pEC50 11.1; human; PMID 25764208)
- IL-1β (antibody, binding; pKd 10.8; monkey; PMID 25764208)